# HRAS
Type: protein
Organism: Homo sapiens
Identifier: P01112
Protein name: GTPase HRas

Curated causal relations that act on it:
FNTA (Protein farnesyltransferase/geranylgeranyltransferase type-1 subunit alpha) up-regulates the activity of HRAS.
  Evidence (PMID 24294527; Homo sapiens): Major investments have been made to target Ras through indirect routes. Inhibition of farnesyl transferase to block Ras maturation has failed in large clinical trials.

FNTB (Protein farnesyltransferase subunit beta) up-regulates the activity of HRAS.
  Evidence (PMID 24294527; Homo sapiens): Major investments have been made to target Ras through indirect routes. Inhibition of farnesyl transferase to block Ras maturation has failed in large clinical trials.

MVD (Diphosphomevalonate decarboxylase) stabilizes HRAS (indirect).
  Evidence (PMID 12646231; Chlorocebus aethiops): An overexpression of mot-2 resulted in reduced level of Ras and phosphorylated ERK2. These were rescued by co-expression of MPD from an exogenous promoter demonstrating a functional link between mot-2, MPD, and Ras. Ras and its oncogenic forms act as key players in controlling proliferation of normal and cancerous cells. Assigning mot-2 upstream of p21Ras offers an important mechanism for influence over cell proliferation. Therefore, we ra tionaled to investigate if overexpression of MPD could affect the steady state levels of Ras by affecting its prenylationTransient transfections of MPD-myc in COS 7 cells resulted in higher stable levels of Ras as compared to the untransfected cells (Fig. 3A, compare lanes 4 and 8 and Fig. 3B)

GNAQ (Guanine nucleotide-binding protein G(q) subunit alpha) up-regulates HRAS by binding.
  Evidence (PMID 9235901; Homo sapiens): Galfaq/11 subunits also activate p21ras

NIBAN2 (Protein Niban 2) up-regulates the activity of HRAS by binding.
  Evidence (PMID 26721396; Homo sapiens, U-251MG cell): EGFR phosphorylates FAM129B, resulting in binding of phosphorylated FAM129B to H-Ras and reduced the association of p120-RasGAP with H-Ras, thereby enhancing H-Ras activation for ERK1/2-dependent β-catenin transactivation for enhanced Warburg effect, tumor cell proliferation, and brain tumorigenesis.

RASGEF1A (Ras-GEF domain-containing family member 1A) up-regulates HRAS by binding.
  Evidence (PMID 19201597; Homo sapiens): Gefs catalyse the transition from gdp-bound, inactive ras to gtp-bound, active ras.

RASGEF1B (Ras-GEF domain-containing family member 1B) up-regulates HRAS by binding.
  Evidence (PMID 19201597; Homo sapiens): Gefs catalyse the transition from gdp-bound, inactive ras to gtp-bound, active ras.

RASGEF1C (Ras-GEF domain-containing family member 1C) up-regulates HRAS by binding.
  Evidence (PMID 19201597; Homo sapiens): Gefs catalyse the transition from gdp-bound, inactive ras to gtp-bound, active ras.

RIN1 (Ras and Rab interactor 1) up-regulates HRAS by binding.
  Evidence (PMID 11784866; Homo sapiens): We demonstrate that the ras effector protein rin1 binds to activated ras with an affinity (k(d), 22 nm) similar to that observed for raf1.

PTPN11 (Tyrosine-protein phosphatase non-receptor type 11) up-regulates the activity of HRAS by dephosphorylation at Tyr32 (QNHFVDEyDPTIEDS).
  Evidence (PMID 26617336; Homo sapiens, HEK-293 cell): Here we identify SHP2 as the ubiquitously expressed tyrosine phosphatase that preferentially binds to and dephosphorylates Ras to increase its association with Raf and activate downstream proliferative Ras/ERK/MAPK signalling.

PLCE1 (1-phosphatidylinositol 4,5-bisphosphate phosphodiesterase epsilon-1) up-regulates HRAS as a guanine nucleotide exchange factor.
  Evidence (PMID 11022047; Homo sapiens): The presence of a rasgef motif in the n terminus of plcepsilon suggests that plcepsilon can activate ras by acting as an exchange factor by promoting the exchange of gtp for bound gdp.

RAPGEF5 (Rap guanine nucleotide exchange factor 5) up-regulates HRAS as a guanine nucleotide exchange factor.
  Evidence (PMID 19201597; Homo sapiens): Gefs catalyse the transition from gdp-bound, inactive ras to gtp-bound, active ras.

RAPGEF6 (Rap guanine nucleotide exchange factor 6) up-regulates HRAS as a guanine nucleotide exchange factor.
  Evidence (PMID 19201597; Homo sapiens): Gefs catalyse the transition from gdp-bound, inactive ras to gtp-bound, active ras.

SOS1 (Son of sevenless homolog 1) up-regulates the activity of HRAS as a guanine nucleotide exchange factor.
  Evidence (PMID 23132018; Homo sapiens): The enhancement of H-Ras GTP levels induced by oncogenic K-Ras was abrogated when the expression of endogenous Sos was suppressed, implicating Sos as an essential intermediate in the cross talk between oncogenic K-Ras and WT H-Ras.

SOS2 (Son of sevenless homolog 2) up-regulates HRAS as a guanine nucleotide exchange factor.
  Evidence (PMID 21779497; Homo sapiens): Grb2 binds and activates sos, which then activates ras, and this activates p110 independently of p85.

GOLGA7 (Golgin subfamily A member 7) up-regulates the activity of HRAS by palmitoylation.
  Evidence (PMID 16000296; Homo sapiens, HEK-293 cell): Covalent lipid modifications mediate the membrane attachment and biological activity of Ras proteins. All Ras isoforms are farnesylated and carboxyl-methylated at the terminal cysteine; H-Ras and N-Ras are further modified by palmitoylation. Here we report that H- and N-Ras are palmitoylated by a human protein palmitoyltransferase encoded by the ZDHHC9 and GCP16 genes. DHHC9 is an integral membrane protein that contains a DHHC cysteine-rich domain. GCP16 encodes a Golgi-localized membrane protein.

ZDHHC9 (Palmitoyltransferase ZDHHC9) up-regulates the activity of HRAS by palmitoylation.
  Evidence (PMID 16000296; Homo sapiens, HEK-293 cell): Covalent lipid modifications mediate the membrane attachment and biological activity of Ras proteins. All Ras isoforms are farnesylated and carboxyl-methylated at the terminal cysteine; H-Ras and N-Ras are further modified by palmitoylation. Here we report that H- and N-Ras are palmitoylated by a human protein palmitoyltransferase encoded by the ZDHHC9 and GCP16 genes. DHHC9 is an integral membrane protein that contains a DHHC cysteine-rich domain. GCP16 encodes a Golgi-localized membrane protein.

NF1 (Neurofibromin) down-regulates the activity of HRAS.
  Evidence (PMID 19777070; Homo sapiens): NF1 negatively regulates Ras as an exchangefactor converting Ras-GTP to Ras-GDP by its GTPase-activating (Ras-GAP) domain.

RASA1 (Ras GTPase-activating protein 1) down-regulates HRAS by binding.
  Evidence (PMID 9219684; Homo sapiens): The three-dimensional structure of the complex between human h-ras bound to guanosine diphosphate and the guanosine triphosphatase (gtpase)-activating domain of the human gtpase-activating protein p120gap (gap-334) in the presence of aluminum fluoride was solved at a resolution of 2.5 angstroms.
  Evidence (PMID 10394594; Homo sapiens): The Ras protein sits at the center of a many-tiered cascade of molecular interactions. Most of the proteins along this cascade are activated by phosphorylation, but Ras uses a bound guanine nucleotide to toggle between its on and off states. Ras hydrolyzes GTP to GDP fairly quickly, turning itself off, and a collection of GTPase-activating proteins (GAPs) speed up the processthe complex between human h-ras bound to guanosine diphosphate and the guanosine triphosphatase (gtpase)-activating domain of the human gtpase-activating protein p120gap (gap-334) in the presence of aluminum fluoride was solved.

UBIAD1 (UbiA prenyltransferase domain-containing protein 1) down-regulates the activity of HRAS by binding.
  Evidence (PMID 30518913; Homo sapiens, urinary bladder cancer cell): This study show that UBIAD1 interacts with H-Ras, retains H-Ras in the Golgi apparatus, prevents H-Ras trafficking from the Golgi apparatus to the plasma membrane, blocks the aberrant activation of Ras/MAPK signaling, and inhibits the proliferation of bladder cancer cells.

DAB2IP (Disabled homolog 2-interacting protein) down-regulates the activity of HRAS as a GTPase-activating protein.
  Evidence (PMID 27858941; Homo sapiens): The GAP domain of DAB2IP is homologous to other Ras-GAPs, such as GAP120 and neurofibromin (NF1), and can stimulate the GTPase activity of RAS proteins both in vitro and in cancer cell lines. DAB2IP is able to stimulate in vitro and in vivo the GTPase activity of RAS proteins (H-Ras, K-Ras, and N-Ras) facilitating GTP hydrolysis to GDP.

NF1 (Neurofibromin) down-regulates the activity of HRAS as a GTPase-activating protein.
  Evidence (PMID 24431436; Homo sapiens, neuron): Nf1encodes neurofibromin, a protein with multiple functions including ras inactivation (ras gtpase-activating protein or rasgap) and adenylyl cyclase (ac) activation

SRC (Proto-oncogene tyrosine-protein kinase Src) down-regulates the activity of HRAS by phosphorylation at Tyr32 (QNHFVDEyDPTIEDS).
  Evidence (PMID 25157176; Homo sapiens, HEK-293 cell): Src binds to and phosphorylates GTP-, but not GDP-, loaded Ras on a conserved Y32 residue within the switch I region in vitro and that in vivo, Ras-Y32 phosphorylation markedly reduces the binding to effector Raf and concomitantly increases binding to GTPase-activating proteins and the rate of GTP hydrolysis